MNXR173435: R06096

Reaction: melibiose + alpha-D-galactose = (2R,3R,4S,5S,6R)-6-[[(2S,3R,4S,5R,6R)-3,4,5-Trihydroxy-6-[[(2S,3R,4S,5R,6R)-3,4,5-trihydroxy-6-(hydroxymethyl)oxan-2-yl]oxymethyl]oxan-2-yl]oxymethyl]oxane-2,3,4,5-tetrol + H2O
Mass and charge balanced.
EC numbers: 3.2.1.22 (alpha-galactosidase)

The same reaction in each source database:
- ModelSEED rxn15541 (R06096): H2O + Manninotriose = alpha-D-Galactose + Melibiose
